SynGO synapse annotation of Wfs1
Organism: Rattus norvegicus
Type: Gene Ontology causal activity model
Rationale: Table I: The transmembrane protein Wfs1 was identified by mass spec in purified SV fraction 24/10/2017 Pim - Based on the known transmembrane topology of the protein, the "integral component of ... membrane" term was chosen.. Experimental description: Materials and Methods: SVs were purified from rat brain
Gene products: Wfs1

Annotated activities:
1. activity of Wfs1 [cell fractionation, mass spectrometry: PMID 17110340]
   occurs in: synaptic vesicle membrane (part of brain) [PMID 17110340]